Target: SRD5A1
Organism: Homo sapiens
Identifier: P18405
Protein name: 3-oxo-5-alpha-steroid 4-dehydrogenase 1

Regulation collected from pathway and interaction resources:
- MYC (Myc proto-oncogene protein) induces transcription of SRD5A1 [DoRothEA-A, ENCODE-proximal, HTRI, HTRIdb, IntAct, RegNetwork, TRED, DoRothEA confidence A; PMID 12695333, 24951594]
- SIN3B (Paired amphipathic helix protein Sin3b) induces transcription of SRD5A1 [IntAct; PMID 24951594]
- Small molecules without a cited paper, each acts on SRD5A1: 132971 [CancerDrugsDB]

Intercellular roles and location: intracellular, transmembrane